NADH:ubiquinone oxidoreductase core subunits
Organism: Homo sapiens
Source: HGNC, mainclass

Members (14):
1. MT-ND1, MT-ND2, MT-ND3, MT-ND4, MT-ND4L, MT-ND5, MT-ND6, NDUFS1, NDUFS2, NDUFS3, NDUFS7, NDUFS8, NDUFV1, NDUFV2